MNXR158200: Transport of HisGlyLys, Extracellular

Reaction: PMF (MNXM01) [side 1] + His-Lys-Lys (MNXM744741) [side 1] = PMF (MNXM01) [side 2] + His-Lys-Lys (MNXM744741) [side 2]
Mass and charge balanced. Transport between compartments.

The same reaction in each source database:
- BiGG HISGLYLYSt (Transport of HisGlyLys, Extracellular): H+ [cytosol] + Histidyl-Lysyl-Lysine [cytosol] = H+ [extracellular] + Histidyl-Lysyl-Lysine [extracellular]
